# Motavizumab (USAN/INN)
KEGG drug D06621

## Properties
- Formula: C6476H10014N1706O2008S48
- Exact mass: 145346.0521
- Mol weight: 145436.24
- Type: Monoclonal antibody

## Efficacy
- Antiviral

## Targets
- RSV F protein

## Classification
- Anatomical Therapeutic Chemical (ATC) classification > J ANTIINFECTIVES FOR SYSTEMIC USE > J06 IMMUNE SERA AND IMMUNOGLOBULINS > J06B IMMUNOGLOBULINS > J06BD Antiviral monoclonal antibodies > J06BD02 Motavizumab
- Antimicrobials > Antivirals > Entry, fusion or uncoating inhibitor > RSV F protein

## Comment
- ATC code: J06BD02

## Cross-references
- CAS: 677010-34-3
- PubChem: 47208272
